GSDMB: innate immunity interactions
Curated in InnateDB. Organism: Homo sapiens.

GSDMB interacts with EGR1 (physical association; GSDMB dna). chromatin immunoprecipitation assay, prostate cancer cell line, PMID 19032775